# U1 snRNP complex
Type: complex
Organism: Homo sapiens
Identifier: SIGNOR-C480
Members: SNRNP70, SNRPA, SNRPC, SNRPB, SNRPE, SNRPF, SNRPG, SNRPD1, SNRPD2, SNRPD3

Targets:
U1 snRNP complex (complex) up-regulates RNA_splicing (phenotype) (indirect). PMID 30765414